elagolix
Macaca, Comparative Toxicogenomics Database, MeSH C539351

Elagolix results in decreased activity of protein:
- LHB (PMID 21657270)
